Reaction: (R)-pantothenate + ATP = ADP
Not balanced or not checked.

The same reaction in each source database:
- ModelSEED: ATP + PAN = ADP + H+

Names: type III pantothenate kinase; pantothenate kinase
EC numbers: 2.7.1.33 (pantothenate kinase)
Source identifiers: ModelSEED rxn42076
MetaNetX MNXR184406
